MNXR121083: reaction in the MetaNetX namespace

Reaction: NADH (MNXM10) + 3-hydroxy-3-methyl-butanal (MNXM164227) + H(+) (MNXM1) = 3-methyl-butane-1,3-diol (MNXM164252) + NAD(+) (MNXM8)
Mass and charge balanced.
Compounds:
- NADH (MNXM10; chebi:57945), C21H27N7O14P2, charge -2, SMILES NC(=O)C1=CN([C@@H]2O[C@H](COP(=O)([O-])OP(=O)([O-])OC[C@H]3O[C@@H](N4C=NC5=C4N=CN=C5N)[C@H](O)[C@@H]3O)[C@@H](O)[C@H]2O)C=CC1
- 3-hydroxy-3-methyl-butanal (MNXM164227; metacycM:CPD-19088), C5H10O2, charge 0, SMILES CC(C)(O)CC=O
- H(+) (MNXM1; mnx:PROTON), H, charge 1, SMILES [H+]
- 3-methyl-butane-1,3-diol (MNXM164252; metacycM:CPD-19085), C5H12O2, charge 0, SMILES CC(C)(O)CCO
- NAD(+) (MNXM8; chebi:57540), C21H26N7O14P2, charge -1, SMILES NC(=O)C1=CC=C[N+]([C@@H]2O[C@H](COP(=O)([O-])OP(=O)([O-])OC[C@H]3O[C@@H](N4C=NC5=C4N=CN=C5N)[C@H](O)[C@@H]3O)[C@@H](O)[C@H]2O)=C1
EC numbers: 1.1.1

The same reaction in each source database:
- MetaCyc RXN-17670: 3-methyl-butane-1,3-diol + NAD+ = 3-hydroxy-3-methyl-butanal + NADH + H+
- ModelSEED rxn40636: NAD + 3-methyl-1,3-butanediol = NADH + H+ + 3-hydroxy-3-methyl-butanal
